ITIH5 (Homo sapiens): relations recorded in Comparative Toxicogenomics Database
Gene-to-gene relations here were derived automatically, often by joining two papers through a shared chemical. They need not mean that one gene acts on the other.

ITIH5 has its expression controlled by NOG [PMID 27188386].
ITIH5 is affected by 17beta-estradiol [PMID 20823114]; Aflatoxin B2 alpha [PMID 30157460]; Arsenic [PMID 25304211]; CGP 52608 [PMID 28238834]; N(alpha)-methyl-L-tryptophan [PMID 31054353]; Resveratrol [PMID 23557933]; aflatoxin B1 [PMID 27153756]; arsenite(3-) [PMID 23974009]; belinostat [PMID 26272509, 27188386]; benzo[a]pyrene [PMID 20106945, 21632981, 22316170, 27901495]; benzo[e]pyrene [PMID 30157460]; bisphenol A [PMID 27156127]; bucladesine [PMID 20823114]; chloropicrin [PMID 26352163]; cisplatin [PMID 27392435]; cobalt dichloride [PMID 20105288]; copper(II) sulfate [PMID 19549813]; cyclosporin A [PMID 25562108, 27989131]; deoxynivalenol [PMID 31863870]; dorsomorphin [PMID 27188386]; doxorubicin [PMID 29803840]; entinostat [PMID 26272509, 27188386]; medroxyprogesterone acetate [PMID 20823114]; mercury dibromide [PMID 26272509, 27188386]; methapyrilene [PMID 30157460].
ITIH5 is affected by nickel atom [PMID 24768652, 25583101]; panobinostat [PMID 26272509, 27188386]; phenylmercury acetate [PMID 26272509, 27188386]; poly(ethylene glycol) [PMID 24888373]; trichostatin A [PMID 24935251]; triclosan [PMID 30510588]; triphenyl phosphate [PMID 28934090]; valproic acid [PMID 21427059, 23179753, 24383497, 24896083, 24935251, 25979313 and 4 more]; vorinostat [PMID 27188386].
ITIH5 is in a complex with ESR1; RORA.